Protein lipoylation via endogenous pathway in Trichodesmium erythraeum (strain IMS101)

Class: Protein modification

Sub-pathway: protein N(6)-(lipoyl)lysine from octanoyl-[acyl-carrier-protein]
Step 1 of 2: Octanoyltransferase, gene lipB (Tery_3184), UniProt Q10ZL5, EC 2.3.1.181
  octanoyl-[ACP] + L-lysyl-[protein] = N(6)-octanoyl-L-lysyl-[protein] + holo-[ACP] + H(+) [RHEA:17665]
  Location: Cytoplasm
  Evidence for the pathway: by sequence model
